Reaction: L-cysteine hydrogen-sulfide-lyase (adding sulfite; L-cysteate-forming)
KEGG reaction R00901

Equation
L-Cysteine + Sulfite <=> Hydrogen sulfide + L-Cysteate

Compounds
* Sulfite (C00094, H2SO3)
* L-Cysteine (C00097, C3H7NO2S)
* Hydrogen sulfide (C00283, H2S)
* L-Cysteate (C00506, C3H7NO5S)

Substrate-product pairs
* L-Cysteine / Hydrogen sulfide (RC02814)
* L-Cysteine / L-Cysteate (RC02824)

Pathways
* Cysteine and methionine metabolism (map00270)
* Taurine and hypotaurine metabolism (map00430)
* Metabolic pathways (map01100)

Enzymes
* cysteine lyase (EC 4.4.1.10)

Cross-references
* RHEA: 20919
